sodium arsenite
Meleagris gallopavo, Comparative Toxicogenomics Database, MeSH C017947

Effects on cell and tissue processes:
- Dimercaprol affects the reaction [sodium arsenite results in decreased adenylate cyclase activity], in Erythrocytes (PMID 1018066)
- sodium arsenite results in decreased adenylate cyclase activity, in Erythrocytes (PMID 1018066)
